MNXR140377: reaction in the MetaNetX namespace

Reaction: quercetin 3-O-(3"-O-4-coumaroyl, 6"-O-feruloyl)-glucoside (MNXM114720) + CoA (MNXM727276) = (E)-4-coumaroyl-CoA (MNXM1363816) + Quercetin 3-(6''-ferulylglucoside) (MNXM681012)
Mass and charge balanced.
Compounds:
- quercetin 3-O-(3"-O-4-coumaroyl, 6"-O-feruloyl)-glucoside (MNXM114720; metacycM:CPD-14986), C40H34O17, charge 0, SMILES COC1=C(O)C=CC(/C=C/C(=O)OC[C@H]2O[C@@H](OC3=C(C4=CC=C(O)C(O)=C4)OC4=CC(O)=CC(O)=C4C3=O)[C@H](O)[C@@H](OC(=O)/C=C/C3=CC=C(O)C=C3)[C@@H]2O)=C1
- CoA (MNXM727276; chebi:57287), C21H32N7O16P3S, charge -4, SMILES CC(C)(COP(=O)([O-])OP(=O)([O-])OC[C@H]1O[C@@H](N2C=NC3=C2N=CN=C3N)[C@H](O)[C@@H]1OP(=O)([O-])[O-])[C@@H](O)C(=O)NCCC(=O)NCCS
- (E)-4-coumaroyl-CoA (MNXM1363816; chebi:85008), C30H38N7O18P3S, charge -4, SMILES CC(C)(COP(=O)([O-])OP(=O)([O-])OC[C@H]1O[C@@H](N2C=NC3=C2N=CN=C3N)[C@H](O)[C@@H]1OP(=O)([O-])[O-])[C@@H](O)C(=O)NCCC(=O)NCCSC(=O)/C=C/C1=CC=C(O)C=C1
- Quercetin 3-(6''-ferulylglucoside) (MNXM681012; chebi:192447), C31H28O15, charge 0, SMILES COC1=C(O)C=CC(/C=C/C(=O)OC[C@H]2O[C@@H](OC3=C(C4=CC(O)=C(O)C=C4)OC4=C(C3=O)C(O)=CC(O)=C4)[C@H](O)[C@@H](O)[C@@H]2O)=C1
EC numbers: 2.3.1

The same reaction in each source database:
- MetaCyc RXN-13988: CPD-14979 + (E)-4-coumaroyl-CoA => CPD-14986 + coenzyme A
- ModelSEED rxn45392: 4-Coumaroyl-CoA + cpd34108 = CoA + cpd35402
